# SLC16A10
Organism: Homo sapiens
Identifier: Q8TF71
Protein name: Monocarboxylate transporter 10

Regulation collected from pathway and interaction resources:
1. AR (Androgen receptor) regulates transcription of SLC16A10 [HTRIdb; PMID 20610535]
2. FOXP3 (Forkhead box protein P3) regulates transcription of SLC16A10 [HTRIdb; PMID 20554955]
3. TP73 (Tumor protein p73) regulates transcription of SLC16A10 [HTRIdb; PMID 21245298]
4. hsa-miR-21 targets the mRNA of SLC16A10 [miRTarBase, miRecords; PMID 38750066, 17991735]

Intercellular roles and location: extracellular, intracellular, plasma membrane, receptor, transmembrane, transporter